IL27RA mutation
KEGG variant 9466v1, Homo sapiens
Type: Loss of function
Gene: IL27RA  interleukin-27 receptor subunit alpha precursor

Variations
- mutations; OmimVar: 605350

Networks
- JAK-STAT signaling (nt06518)

Diseases
- Primary immunodeficiency disease (H01725)

References
- Martin E et al. Role of IL-27 in Epstein-Barr virus infection revealed by IL-27RA deficiency. Nature 628:620-629 (2024) doi:10.1038/s41586-024-07213-6
